Curated chemical-gene interactions, Comparative Toxicogenomics Database
Organism: Mus musculus

The compound results in decreased expression of protein:
- Slc6a2 (PMID 18923402)

Interactions in context:
- DBH protein results in increased susceptibility to the compound (PMID 15148402)
- the compound results in increased phosphorylation of and results in increased activity of NTRK2 protein (PMID 21666748)
- SLC6A3 protein affects the susceptibility to the compound (PMID 11312315)

Compound: Reboxetine (MeSH D000077593)
